Organism: Homo sapiens
Source: UniProt tissue, tissue

Members (11):
- AGRN, CDK5R1, CDK5R2, CEND1, DRD5, PNPLA6, RIT2, STMN2, STMN3, SYN3, VSNL1

Category: Neuron